MNXR116639: RXN-11000.c

Reaction: H(+) (MNXM1) + ADP (MNXM40333) + desferrioxamine G (MNXM8534) + phosphate (MNXM9) + H2O (WATER) = ATP (MNXM3) + 3 N-(3-carboxypropanoyl)-N-hydroxycadaverine (MNXM6341)
Mass and charge balanced.

The same reaction in each source database:
- MetaCyc RXN-11000: 3 N-hydroxy-N-succinylcadaverine + ATP = H+ + desferrioxamine G1 + ADP + phosphate + H2O
- ModelSEED rxn21300 (RXN-11000.c): ATP + 3 3-[(5-aminopentyl)hydroxycarbamoyl] propanoate = H2O + ADP + Phosphate + H+ + deferrioxamine G
